3-demethylchaxamycin B (cpd45754) in ModelSEED biochemistry

formula C34H42NO9, charge -1, mass 609.715; SMILES C/C1=C\[C@H](C)[C@H](O)[C@@H](C)[C@@H](O)[C@H](C)[C@H](O)[C@H](C)[C@@H](O)[C@@H](C)/C=C/C=C\C(=O)NC2=CC(=O)c3c(cc(C)c([O-])c3C1=O)C2=O; InChIKey OQKAYVZGBFSDOR-WFXZMPFRSA-M

MetaCyc CPD-21909

Formed in:
- prochaxamycin => H2O + H+ + 3-demethylchaxamycin B (rxn58606)
Consumed in:
- S-Adenosyl-L-methionine + 3-demethylchaxamycin B <=> S-Adenosyl-homocysteine + H+ + chaxamycin B (rxn59773)